Candidate Homo sapiens genes, from OCR of the figure and alias matching: CXCL14, IGF1R, SOX2, NANOG, CDK1, CDK6

Caption: CXCL14 regulates hESC self-renewal and cell cycle through IGF-1R signaling pathway. A summary shows the cell signaling events in this study. In short, hESCs can release CXCL14, which further binds to the IGF-1R of hESCs. CXCL14 activates the signaling activation of IGF-1R-AKT axis to support the expressions of self-renewal markers, OCT4, SOX2, and NANOG. CXCL14 also regulates the cell cycle distribution and the expression of cell cycle markers, CDK1, CDK6, P21, and P27 in hESCs.
Paper: CXCL14 Maintains hESC Self-Renewal through Binding to IGF-1R and Activation of the IGF-1R Pathway. Chih-Lun Cheng, et al. Cells. 2020 Jul;9(7):1706. PMC7407311, F7
Pathway figure: CXCL14 regulates hESC self-renewal and cell cycle through IGF-1R signaling pathway
